Source: MetaCyc pathway diagram

Processes:
1. α-D-glucopyranose 1-phosphate + H+ + dTTP <=> diphosphate + dTDP-α-D-glucose
   catalysed by: MtmD; OleS; RfbA (needs or is activated by Mg2+) (inhibited by UDP-D-glucose, dTDP-β-L-rhamnose, diphosphate, dTDP-α-D-glucose); RmlA; NovV; glucose-1-phosphate thymidylyltransferase; Gtt; GerD; JadQ; RfbA; MegL; RffH; DnmL
2. dTDP-α-D-glucose => H2O + dTDP-4-dehydro-6-deoxy-α-D-glucopyranose
   catalysed by: MegM; DesIV; Gdh (needs or is activated by NAD+) (inhibited by dTTP, dTDP); RmlB; NovT; RfbB (needs or is activated by NAD+) (inhibited by R'C(R)SH, TDP-6-deoxy-D-glucose); dTDP-glucose-4,6-dehydratase; JadT; MtmE; Gdh (needs or is activated by NAD+); GerE; DnmM; OleE; RffG; RavE; dTDP-glucose 4,6-dehydratase
3. glu + dTDP-4-dehydro-6-deoxy-α-D-glucopyranose => dTDP-4-amino-4,6-dideoxy-α-D-galactose + 2-oxoglutarate
4. dTDP-4-amino-4,6-dideoxy-α-D-galactose + acetyl-CoA => dTDP-4-acetamido-4,6-dideoxy-α-D-galactose + H+ + coenzyme A
   catalysed by: RffC

This is the pathway dTDP-N-acetylthomosamine biosynthesis

Identifier: PWY-7315
